RPS2 (SGD:S000003091)
GO-CAM causal activity model. Organism: Saccharomyces cerevisiae S288C.

Annotated activities:
- RPS2 acts in ribosomal subunit export from nucleus [mutant phenotype: PMID 16246728]
- RPS2 acts in positive regulation of translational fidelity [mutant phenotype: PMID 3522920]
- RPS2 has protein binding; input TSR4 [physical interaction: PMID 31182640]
- RPS2 has small ribosomal subunit rRNA binding [direct assay: PMID 2517480]
- RPS2 has structural constituent of ribosome [direct assay: PMID 2517480]
Other statements:
- RPS2 (part of cytosolic small ribosomal subunit) [direct assay: PMID 2517480]
- RPS2 (part of small-subunit processome) [direct assay: PMID 15590835]